NikR regulon
Desulfovibrio vulgaris Hildenborough, RegPrecise 3

Biological process: Nickel homeostasis
Effector: Nickel ion, (Ni2+)
Regulator family: NikR
Regulator locus tag: DVU2891
Regulog: NikR - Desulfovibrionales
Regulator type: Transcription factor
Regulation mode: repressor
Size: 4 genes in 2 operons
Method: comparative genomics reconstruction; positions are relative to the first gene's start codon

Regulated operons:
Operon nikK
  Site: GTGACAC-(13)-GTGTAAC at -83 (score 6.8)
  nikK (DVU2769): Additional periplasmic component NikK of nickel ECF transporter
Operon nikM-nikQ-nikO
  Site: GTGTTAT-(13)-GTAACAC at -121 (score 7.3)
  nikM (DVU1058): Substrate-specific component NikM of nickel ECF transporter
  nikQ (DVU1057): Transmembrane component NikQ of energizing module of nickel ECF transporter
  nikO (DVU1056): ATPase component NikO of energizing module of nickel ECF transporter
